SynGO synapse annotation of Ube2v1
Organism: Rattus norvegicus
Type: Gene Ontology causal activity model
Rationale: Figure 3: in biochemical fractions prepared from rat forebrain, Uev1A (UBE2V1) was enriched in PSD fractions. Figure S3: confocal imaging of immunofluorescence labeling for Uev1A and PSD-95 (DLG4) in cultured hippocampal neurons showed partial co-localization. Further, Uev1A immunoprecipitation in mouse forebrain yields PSD95. "In vitro ubiquitination assays using purified proteins showed that TRAF6, in conjunction with Ubc13/Uev1A, effectively delivered the ubiquitin moieties to PSD-95, which did not occur when TRAF6, UbK63, Ubc13, Uev1A, or PSD-95 was omitted from the reaction mix (Fig. 3E).". Experimental description: M&M: "high-density (1 × 106) hippocampal neurons were prepared from E18 rat embryos" antibody: anti-Uev1A (ProSci, 3375)
Gene products: Ube2v1

Annotated activities:
1. activity of Ube2v1 [cell fractionation, cell-based assay, confocal microscopy, direct assay, immunodetection assay, qualitative western immunoblotting: PMID 28973854]
   occurs in: postsynaptic density (part of glutamatergic synapse (part of hippocampal formation)) [PMID 28973854]